# Outer capsid protein VP4 (UniProt P11197, HMDBP14275); also called Hemagglutinin

Organism: Human rotavirus serotype 1 / strain M37
Specific function: Spike-forming protein that mediates virion attachment to the host epithelial cell receptors and plays a major role in cell penetration, determination of host range restriction and virulence. Rotavirus attachment and entry into the host cell probably involves multiple sequential contacts between the outer capsid proteins VP4 and VP7, and the cell receptors. It is subsequently lost, together with VP7, following virus entry into the host cell. Following entry into the host cell, low intracellular or intravesicular Ca(2+) concentration probably causes the calcium-stabilized VP7 trimers to dissociate from the virion. This step is probably necessary for the membrane-disrupting entry step and the release of VP4, which is locked onto the virion by VP7. During the virus exit from the host cell, VP4 seems to be required to target the newly formed virions to the host cell lipid rafts.Forms the spike 'foot' and 'body' and acts as a membrane permeabilization protein that mediates release of viral particles from endosomal compartments into the cytoplasm. During entry, the part of VP5* that protrudes from the virus folds back on itself and reorganizes from a local dimer to a trimer. This reorganization may be linked to membrane penetration by exposing VP5* hydrophobic region. In integrin-dependent strains, VP5* targets the integrin heterodimer ITGA2/ITGB1 for cell attachment.Forms the head of the spikes and mediates the recognition of specific host cell surface glycans. It is the viral hemagglutinin and an important target of neutralizing antibodies. In sialic acid-dependent strains, VP8* binds to host cell sialic acid, most probably a ganglioside, providing the initial contact. In some other strains, VP8* mediates the attachment to histo-blood group antigens (HBGAs) for viral entry.
Domains: Rota_VP4_MID (PF17477), VP4_helical (PF17478)

## Gene Ontology
Biological process: viral entry via permeabilization of inner membrane; permeabilization of host organelle membrane involved in viral entry into host cell; virion attachment to host cell
Cellular component: host cytoskeleton; host cell rough endoplasmic reticulum; host cell endoplasmic reticulum-Golgi intermediate compartment; viral outer capsid; host cell plasma membrane; membrane

## References
PMID 16575520, PMID 11907248, PMID 2839714, PMID 8128639, PMID 3018754